MNXR114007: glutamate carboxypeptidase II

Reaction: N-acetyl-L-aspartyl-L-glutamate (MNXM1371055) + H2O (WATER) = N-acetyl-L-aspartate (MNXM2139) + L-glutamate (MNXM741173)
Mass and charge balanced.
Compounds:
- N-acetyl-L-aspartyl-L-glutamate (MNXM1371055; chebi:76931), C11H13N2O8, charge -3, SMILES CC(=O)N[C@@H](CC(=O)[O-])C(=O)N[C@@H](CCC(=O)[O-])C(=O)[O-]
- H2O (WATER; mnx:WATER), H2O, charge 0, SMILES [H]O[H]
- N-acetyl-L-aspartate (MNXM2139; chebi:16953), C6H7NO5, charge -2, SMILES CC(=O)N[C@@H](CC(=O)[O-])C(=O)[O-]
- L-glutamate (MNXM741173; chebi:29985), C5H8NO4, charge -1, SMILES [NH3+][C@@H](CCC(=O)[O-])C(=O)[O-]
EC numbers: 3.4.17.21 (glutamate carboxypeptidase II)

The same reaction in each source database:
- KEGG R10687: N-Acetylaspartylglutamate + H2O <=> N-Acetyl-L-aspartate + L-Glutamate
- Rhea 68356: N-acetyl-L-aspartyl-L-glutamate + H2O = N-acetyl-L-aspartate + L-glutamate
- ModelSEED rxn40429: H2O + NAAG = L-Glutamate + N-Acetyl-L-aspartate
